# BTRC (beta-transducin repeat containing E3 ubiquitin protein ligase)

Organism: Homo sapiens
Source: PhosphoSitePlus regulatory sites

Modified sites with a known effect (2):
- S82 phosphorylation: SLRQTYNsCARLCLN | function: protein degradation; ubiquitination | process: signaling pathway regulation | PMID 31406304
- S158 phosphorylation: EFVEHLIsQMCHYQH | domain Beta-TrCP_D | function: protein degradation; protein stabilization; molecular association, regulation; ubiquitination | process: cell cycle regulation; DNA repair, induced | protein binding: FBW1B (induced) | note: induces stabilization of itself and regulates ubiquitination and degradation of BTRC2 and MDM2 and stabilization of p53 | PMID 33676897

Protein type: Motility/polarity/chemotaxis; UBIQUITIN LIGASE; Ubiquitin conjugating system; Ubiquitin ligase
UniProt: Q9Y297
